MNXR179440: RXN-4144

Reaction: 4alpha-methylfecosterol (MNXM1371833) + 2 NADP(+) (MNXM5) = 4alpha-methyl-5alpha-ergosta-8,14,24(28)-trien-3beta-ol (MNXM2619) + 2 NADPH (MNXM738702)
Not balanced or not checked.
Compounds:
- 4alpha-methylfecosterol (MNXM1371833; chebi:80094), C29H48O, charge 0, SMILES C=C(CC[C@@H](C)[C@H]1CC[C@H]2C3=C(CC[C@]12C)[C@@]1(C)CC[C@H](O)[C@@H](C)[C@@H]1CC3)C(C)C
- NADP(+) (MNXM5; chebi:58349), C21H25N7O17P3, charge -3, SMILES NC(=O)C1=CC=C[N+]([C@@H]2O[C@H](COP(=O)([O-])OP(=O)([O-])OC[C@H]3O[C@@H](N4C=NC5=C4N=CN=C5N)[C@H](OP(=O)([O-])[O-])[C@@H]3O)[C@@H](O)[C@H]2O)=C1
- 4alpha-methyl-5alpha-ergosta-8,14,24(28)-trien-3beta-ol (MNXM2619; chebi:30109), C29H46O, charge 0, SMILES C=C(CC[C@@H](C)[C@H]1CC=C2C3=C(CC[C@@]21C)[C@@]1(C)CC[C@H](O)[C@@H](C)[C@@H]1CC3)C(C)C
- NADPH (MNXM738702; chebi:57783), C21H26N7O17P3, charge -4, SMILES NC(=O)C1=CN([C@@H]2O[C@H](COP(=O)([O-])OP(=O)([O-])OC[C@H]3O[C@@H](N4C=NC5=C4N=CN=C5N)[C@H](OP(=O)([O-])[O-])[C@@H]3O)[C@@H](O)[C@H]2O)C=CC1

The same reaction in each source database:
- ModelSEED rxn30821 (RXN-4144; reac_736): 2 NADPH + delta8,14 -Sterol = 2 NADP + 4alpha-Methylfecosterol
